Organism: Pseudomonas aeruginosa PAO1
Location: Cytoplasmic
General function: metabolic process
Specific function: phosphatase activity

Protein: hypothetical protein (PA3255)